# glutathione-specific gamma-glutamylcyclotransferase
KEGG ortholog K07232
Symbol: CHAC, chaC
EC: 4.3.2.7

## Reactions catalysed
Glutathione <=> Cys-Gly + 5-Oxoproline (R11861)

## Pathways
Glutathione metabolism (map00480)
Metabolic pathways (map01100)
Integrated stress response (ISR) signaling pathway (map04156)

## Functional classification
Enzymes > 4. Lyases > 4.3  Carbon-nitrogen lyases > 4.3.2  Amidine-lyases > 4.3.2.7  glutathione-specific gamma-glutamylcyclotransferase

## Genes in model organisms
Homo sapiens (human): CHAC2, CHAC1
Mus musculus (house mouse): Chac2, Chac1
Drosophila melanogaster (fruit fly): CG10365, CG2540
Caenorhabditis elegans (nematode): F22F7.7
Saccharomyces cerevisiae (budding yeast): GCG1
Escherichia coli K-12 MG1655: chaC
Rattus norvegicus (rat): Chac2, Chac1
Danio rerio (zebrafish): chac2, chac1
Schizosaccharomyces pombe (fission yeast): ggg1

## Cross-references
COG: COG3703
GO: 0061928

## References
Chi Z et al. Botch promotes neurogenesis by antagonizing Notch. Dev Cell 22:707-20 (2012) doi:10.1016/j.devcel.2012.02.011
